ModelSEED biochemistry: reactions without an EC number (Primary Database) (part 53 of 108)

21104 reactions.

Dolichyl beta-D-glucosyl phosphate + alpha-D-Glc-(1->3)-alpha-D-Glc-(1->3)-alpha-D-Man-(1->2)-alpha-D-Man-(1->2)-alpha-D-Man-(1->3)-[alpha-D-Man-(1->2)-alpha-D-Man-(1->3)-[alpha-D-Man-(1->2)-alpha-D-Man-(1->6)]-alpha-D-Man-(1->6)]-beta-D-Man-(1->4)-beta-D-GlcNAc-(1->4)-alpha-D-GlcNAc-diphosphodolichol <=> H+ + Dolichyl phosphate + alpha-D-Glc-(1->2)-alpha-D-Glc-(1->3)-alpha-D-Glc-(1->3)-alpha-D-Man-(1->2)-alpha-D-Man-(1->2)-alpha-D-Man-(1->3)-[alpha-D-Man-(1->2)-alpha-D-Man-(1->3)-[alpha-D-Man-(1->2)-alpha-D-Man-(1->6)]-alpha-D-Man-(1->6)]-beta-D-Man-(1->4)-beta-D-GlcNAc-(1->4)-alpha-D-GlcNAc-diphosphodolichol
  29543, rxn49889; Rhea 29543, 29544, 29545, 29546; not balanced as written (CPDFORMERROR)
H2O + UDP-N-acetylglucosamine => 2 H+ + UMP + N-Acetyl-alpha-D-glucosamine 1-phosphate
  29547, rxn49890; Rhea 29547, 29548, 29549, 29550
H2O + UDP-glucose => 2 H+ + UMP + D-Galactose 1-phosphate
  29551, rxn49891; Rhea 29551, 29552, 29553, 29554
H2O + UDPglucuronate => 2 H+ + UMP + 1-Phospho-alpha-D-glucuronate
  29559, rxn49892; dG'0 -10.1 +/- 1.6 kcal/mol (dGPredictor); Rhea 29559, 29560, 29561, 29562
ATP + UDP-MurNAc + L-alanyl-gamma-D-glutamyl-meso-diaminoheptanedioate <=> ADP + Phosphate + H+ + UDP-N-acetylmuramoyl-L-alanyl-D-gamma-glutamyl-meso-2-6-diaminopimelate
  29563, rxn49893; dG'0 -6.3 +/- 0.5 kcal/mol (eQuilibrator); Rhea 29563, 29564, 29565, 29566
O2 + monacolin L acid + reduced [NADPH--hemoprotein reductase] <=> H2O + H+ + monacolin J acid + oxidized [NADPH--hemoprotein reductase]
  29599, rxn49894; Rhea 29599, 29600, 29601, 29602; not balanced as written (CPDFORMERROR)
H2O + Benzoyl-CoA + oxidized 2[4Fe-4S]-[ferredoxin] <=> 2 H+ + 4-Hydroxybenzoyl-CoA + reduced 2[4Fe-4S]-[ferredoxin]
  29603, rxn49895; Rhea 29603, 29604, 29605, 29606; not balanced as written (CPDFORMERROR)
Maltose + alpha-maltotriose <=> beta-D-Glucose + alpha-maltotetraose
  29615, rxn49896; dG'0 0.1 +/- 0.7 kcal/mol (eQuilibrator); Rhea 29615, 29616, 29617, 29618
Maltose + alpha-maltotetraose <=> beta-D-Glucose + alpha-maltopentaose
  29619, rxn49897; dG'0 0.1 +/- 0.7 kcal/mol (eQuilibrator); Rhea 29619, 29620, 29621, 29622
Maltose + alpha-maltopentaose <=> beta-D-Glucose + alpha-maltohexaose
  29623, rxn49898; dG'0 0.1 +/- 0.7 kcal/mol (eQuilibrator); Rhea 29623, 29624, 29625, 29626
Maltose + alpha-maltohexaose <=> beta-D-Glucose + alpha-maltoheptaose
  29627, rxn49899; dG'0 0.1 +/- 0.7 kcal/mol (eQuilibrator); Rhea 29627, 29628, 29629, 29630
H2O + Maltotetraose <=> Amylotriose + alpha-D-Glucose
  29631, rxn49900; dG'0 -3.1 +/- 0.5 kcal/mol (eQuilibrator); Rhea 29631, 29632, 29633, 29634
H2O + Maltopentaose <=> Maltotetraose + alpha-D-Glucose
  29635, rxn49901; dG'0 -3.1 +/- 0.5 kcal/mol (eQuilibrator); Rhea 29635, 29636, 29637, 29638
H2O + Maltohexaose <=> Maltopentaose + alpha-D-Glucose
  29639, rxn49902; dG'0 -3.1 +/- 0.5 kcal/mol (eQuilibrator); Rhea 29639, 29640, 29641, 29642
H2O + Celloheptaose <=> Maltohexaose + alpha-D-Glucose
  29643, rxn49903; dG'0 -3.1 +/- 0.5 kcal/mol (eQuilibrator); Rhea 29643, 29644, 29645, 29646
Phosphate + alpha-maltopentaose <=> Glucose-1-phosphate + alpha-maltotetraose
  29647, rxn49904; dG'0 0.7 +/- 0.5 kcal/mol (eQuilibrator); Rhea 29647, 29648, 29649, 29650
Phosphate + alpha-maltohexaose <=> Glucose-1-phosphate + alpha-maltopentaose
  29683, rxn49905; dG'0 0.7 +/- 0.5 kcal/mol (eQuilibrator); Rhea 29683, 29684, 29685, 29686
Phosphate + alpha-maltoheptaose <=> Glucose-1-phosphate + alpha-maltohexaose
  29687, rxn49906; dG'0 0.7 +/- 0.5 kcal/mol (eQuilibrator); Rhea 29687, 29688, 29689, 29690
Phosphate + alpha-maltotetraose <=> Glucose-1-phosphate + alpha-maltotriose
  29691, rxn49907; dG'0 0.7 +/- 0.5 kcal/mol (eQuilibrator); Rhea 29691, 29692, 29693, 29694
(2E)-Tetradecenoyl-CoA <=> 3-cis-tetradecenoyl coenzyme A
  29847, rxn49911; dG'0 0.0 +/- 0.0 kcal/mol (eQuilibrator); Rhea 29847, 29848, 29849, 29850
H2O + UDP-GalNAc => 2 H+ + UMP + N-Acetyl-D-galactosamine 1-phosphate
  29851, rxn49912; Rhea 29851, 29852, 29853, 29854
H2O + L-alanyl-gamma-D-glutamyl-meso-diaminoheptanedioate-D-alanine <=> D-Alanine + L-alanyl-gamma-D-glutamyl-meso-diaminoheptanedioate
  29855, rxn49913; dG'0 -2.1 +/- 0.7 kcal/mol (eQuilibrator); Rhea 29855, 29856, 29857, 29858
H2O + sn-glycero-3-phospho-(1'-rac-glycerol) => H+ + Glycerol-3-phosphate + Glycerol
  29907, rxn49914; Rhea 29907, 29908, 29909, 29910
UDP-glucose + L-alpha-D-Hep-(1->3)-L-alpha-D-Hep-(1->5)-[alpha-Kdo-(2->4)]-alpha-Kdo-(2->6)-lipid A => UDP + H+ + alpha-D-Glc-(1->3)-L-alpha-D-Hep-(1->3)-L-alpha-D-Hep-(1->5)-[alpha-Kdo-(2->4)]-alpha-Kdo-(2->6)-lipid A
  29915, rxn49916; dG'0 -1.4 +/- 0.6 kcal/mol (eQuilibrator); Rhea 29915, 29916, 29917, 29918
ATP + alpha-D-Glc-(1->3)-L-alpha-D-Hep-(1->3)-L-alpha-D-Hep-(1->5)-[alpha-Kdo-(2->4)]-alpha-Kdo-(2->6)-lipid A => ADP + H+ + alpha-D-Glc-(1->3)-L-alpha-D-Hep-(1->3)-4-O-PO3(2-)-L-alpha-D-Hep-(1->5)-[alpha-Kdo-(2->4)]-alpha-Kdo-(2->6)-lipid A
  29919, rxn49917; dG'0 -5.7 +/- 0.4 kcal/mol (eQuilibrator); Rhea 29919, 29920, 29921, 29922
ADP-L-glycero-D-manno-heptose + alpha-D-Glc-(1->3)-L-alpha-D-Hep-(1->3)-4-O-PO3(2-)-L-alpha-D-Hep-(1->5)-[alpha-Kdo-(2->4)]-alpha-Kdo-(2->6)-lipid A => ADP + H+ + alpha-D-Glc-(1->3)-[L-alpha-D-Hep-(1->7)]-L-alpha-D-Hep-(1->3)-4-O-PO3(2-)-L-alpha-D-Hep-(1->5)-[alpha-Kdo-(2->4)]-alpha-Kdo-(2->6)-lipid A
  29923, rxn49918; Rhea 29923, 29924, 29925, 29926
ATP + alpha-D-Glc-(1->3)-[L-alpha-D-Hep-(1->7)]-L-alpha-D-Hep-(1->3)-4-O-PO3(2-)-L-alpha-D-Hep-(1->5)-[alpha-Kdo-(2->4)]-alpha-Kdo-(2->6)-lipid A => ADP + H+ + alpha-D-Glc-(1->3)-[L-alpha-D-Hep-(1->7)]-4-O-PO3(2-)-L-alpha-D-Hep-(1->3)-4-O-PO3(2-)-L-alpha-D-Hep-(1->5)-[alpha-Kdo-(2->4)]-alpha-Kdo-(2->6)-lipid A
  29931, rxn49919; dG'0 -7.3 +/- 0.4 kcal/mol (eQuilibrator); Rhea 29931, 29932, 29933, 29934
UDP-D-galactopyranose + alpha-D-Glc-(1->3)-[L-alpha-D-Hep-(1->7)]-4-O-PO3(2-)-L-alpha-D-Hep-(1->3)-4-O-PO3(2-)-L-alpha-D-Hep-(1->5)-[alpha-Kdo-(2->4)]-alpha-Kdo-(2->6)-lipid A => UDP + H+ + alpha-D-Gal-(1->6)-alpha-D-Glc-(1->3)-[L-alpha-D-Hep-(1->7)]-4-O-PO3(2-)-L-alpha-D-Hep-(1->3)-4-O-PO3(2-)-L-alpha-D-Hep-(1->5)-[alpha-Kdo-(2->4)]-alpha-Kdo-(2->6)-lipid A
  29959, rxn49920; dG'0 -3.0 +/- 0.5 kcal/mol (eQuilibrator); Rhea 29959, 29960, 29961, 29962
UDP-glucose + alpha-D-Gal-(1->6)-alpha-D-Glc-(1->3)-[L-alpha-D-Hep-(1->7)]-4-O-PO3(2-)-L-alpha-D-Hep-(1->3)-4-O-PO3(2-)-L-alpha-D-Hep-(1->5)-[alpha-Kdo-(2->4)]-alpha-Kdo-(2->6)-lipid A => UDP + H+ + alpha-D-Glc-(1->3)-[alpha-D-Gal-(1->6)]-alpha-D-Glc-(1->3)-[L-alpha-D-Hep-(1->7)]-4-O-PO3(2-)-L-alpha-D-Hep-(1->3)-4-O-PO3(2-)-L-alpha-D-Hep-(1->5)-[alpha-Kdo-(2->4)]-alpha-Kdo-(2->6)-lipid A
  30003, rxn49922; dG'0 -1.4 +/- 0.6 kcal/mol (eQuilibrator); Rhea 30003, 30004, 30005, 30006
UDP-glucose + alpha-D-Glc-(1->3)-[alpha-D-Gal-(1->6)]-alpha-D-Glc-(1->3)-[L-alpha-D-Hep-(1->7)]-4-O-PO3(2-)-L-alpha-D-Hep-(1->3)-4-O-PO3(2-)-L-alpha-D-Hep-(1->5)-[alpha-Kdo-(2->4)]-alpha-Kdo-(2->6)-lipid A => UDP + H+ + alpha-D-Glc-(1->2)-alpha-D-Glc-(1->3)-[alpha-D-Gal-(1->6)]-alpha-D-Glc-(1->3)-[L-alpha-D-Hep-(1->7)]-4-O-PO3(2-)-L-alpha-D-Hep-(1->3)-4-O-PO3(2-)-L-alpha-D-Hep-(1->5)-[alpha-Kdo-(2->4)]-alpha-Kdo-(2->6)-lipid A
  30015, rxn49923; dG'0 -1.4 +/- 0.6 kcal/mol (eQuilibrator); Rhea 30015, 30016, 30017, 30018
ADP-L-glycero-D-manno-heptose + alpha-D-Glc-(1->2)-alpha-D-Glc-(1->3)-[alpha-D-Gal-(1->6)]-alpha-D-Glc-(1->3)-[L-alpha-D-Hep-(1->7)]-4-O-PO3(2-)-L-alpha-D-Hep-(1->3)-4-O-PO3(2-)-L-alpha-D-Hep-(1->5)-[alpha-Kdo-(2->4)]-alpha-Kdo-(2->6)-lipid A => ADP + H+ + lipid A-core
  30019, rxn49924; Rhea 30019, 30020, 30021, 30022
ATP + CoA + 4-(Trimethylammonio)but-2-enoate <=> PPi + AMP + crotonobetainyl-CoA
  30079, rxn49925; Rhea 30079, 30080, 30081, 30082
H2O + D-Alanine + a ubiquinone <=> NH3 + Pyruvate + a ubiquinol
  30091, rxn49926; Rhea 30091, 30092, 30093, 30094; not balanced as written (CPDFORMERROR)
L-Malate + a menaquinone <=> Oxaloacetate + a menaquinol
  30095, rxn49927; Rhea 30095, 30096, 30097, 30098; not balanced as written (CPDFORMERROR)
3 H2O + H+ + ferric enterobactin => 2 2,3-Dihydroxy-N-benzoyl-L-serine + dihydroxybenzoylserine-iron
  30111, rxn49928; MetaCyc RXN-20025; Rhea 30111, 30112, 30113, 30114
H+ + Glycerol-3-phosphate + hexadecanoyl-acp <=> 1-Palmitoylglycerol 3-phosphate + ACP
  30171, rxn49929; Rhea 30171, 30172, 30173, 30174; not balanced as written (CI:-1)
Oxalate + oxidized 2[4Fe-4S]-[ferredoxin] <=> 2 CO2 + reduced 2[4Fe-4S]-[ferredoxin]
  30179, rxn49930; Rhea 30179, 30180, 30181, 30182; not balanced as written (CPDFORMERROR)
S-Dihydroorotate + a_quinone <=> Orotate + a quinol
  30187, rxn49931; Rhea 30187, 30188, 30189, 30190
2 ADP + 2 Phosphate + Cyclohexa-1,5-dienecarbonyl-CoA + oxidized 2[4Fe-4S]-[ferredoxin] <=> 2 H2O + 2 ATP + Benzoyl-CoA + reduced 2[4Fe-4S]-[ferredoxin]
  30199, rxn49932; Rhea 30199, 30200, 30201, 30202; not balanced as written (CPDFORMERROR)
H2O + Nitrous oxide + 2 Fe(III)-[cytochrome c] <=> 2 H+ + 2 NO + 2 Fe(II)-[cytochrome c]
  30211, rxn49933; Rhea 30211, 30212, 30213, 30214; not balanced as written (CPDFORMERROR)
2 NO + a menaquinol <=> H2O + Nitrous oxide + a menaquinone
  30215, rxn49934; Rhea 30215, 30216, 30217, 30218; not balanced as written (CPDFORMERROR)
H2S + 2 Fe(III)-[cytochrome c] <=> H+ + S + 2 Fe(II)-[cytochrome c]
  30223, rxn49935; Rhea 30223, 30224, 30225, 30226; not balanced as written (CPDFORMERROR)
H2O + Methyl sulfide + 2 Fe(III)-[cytochrome c2] <=> 2 H+ + DMSO + 2 Fe(II)-[cytochrome c2]
  30227, rxn49936; Rhea 30227, 30228, 30229, 30230; not balanced as written (CPDFORMERROR)
H+ + H2S + a_quinone <=> S + a quinol
  30239, rxn49937; Rhea 30239, 30240, 30241, 30242
2 H2O + 2 Plastoquinone A + 4 Sulfur-Acceptors <=> O2 + 2 Plastoquinol-9
  30247, rxn49938; Rhea 30247, 30248, 30249, 30250; not balanced as written (MI:R:-4)
O2 + 2 a ubiquinol <=> 2 H2O + 2 a ubiquinone
  30255, rxn49940; Rhea 30255, 30256, 30257, 30258; not balanced as written (CPDFORMERROR)
O2 + 2 a menaquinol <=> 2 H2O + 2 a menaquinone
  30259, rxn49941; Rhea 30259, 30260, 30261, 30262; not balanced as written (CPDFORMERROR)
3 H+ + 2 Ascorbate radical => L-Ascorbate + L-dehydroascorbate
  30267, rxn49942; Rhea 30267, 30268, 30269, 30270
H2O2 + 2 H+ + Donor-H2 <=> 2 H2O + Sulfur-Acceptors
  30275, rxn49943; Rhea 30275, 30276, 30277, 30278; not balanced as written (CI:-2)
NAD + 2 H2 + 2 oxidized [2Fe-2S]-[ferredoxin] <=> NADH + 3 H+ + 2 reduced [2Fe-2S]-[ferredoxin]
  30279, rxn49944; Rhea 30279, 30280, 30281, 30282; not balanced as written (CPDFORMERROR)
15-cis-Phytoene + 2 a plastoquinone <=> 9,15,9'-tricis-zeta-Carotene + 2 a plastoquinol
  30287, rxn49945; Rhea 30287, 30288, 30289, 30290; not balanced as written (CPDFORMERROR)
O2 + 2-Oxoglutarate + a methylated nucleobase within DNA <=> CO2 + Succinate + Formaldehyde + a nucleobase within DNA
  30299, rxn49946; Rhea 30299, 30300, 30301, 30302; not balanced as written (CPDFORMERROR)
3 O2 + (+)-Germacrene A + 3 reduced [NADPH--hemoprotein reductase] <=> 4 H2O + 4 H+ + Germacrene A acid + 3 oxidized [NADPH--hemoprotein reductase]
  30303, rxn49947; Rhea 30303, 30304, 30305, 30306; not balanced as written (CPDFORMERROR)
O2 + 2 H+ + beta-Carotene + 2 reduced [2Fe-2S]-[ferredoxin] <=> H2O + beta-Cryptoxanthin + 2 oxidized [2Fe-2S]-[ferredoxin]
  30323, rxn49948; Rhea 30323, 30324, 30325, 30326; not balanced as written (CPDFORMERROR)
O2 + 2 H+ + beta-Cryptoxanthin + 2 reduced [2Fe-2S]-[ferredoxin] <=> H2O + Zeaxanthin + 2 oxidized [2Fe-2S]-[ferredoxin]
  30327, rxn49949; Rhea 30327, 30328, 30329, 30330; not balanced as written (CPDFORMERROR)
2 O2 + 4 H+ + beta-Carotene + 4 reduced [2Fe-2S]-[ferredoxin] <=> 2 H2O + Zeaxanthin + 4 oxidized [2Fe-2S]-[ferredoxin]
  30331, rxn49950; Rhea 30331, 30332, 30333, 30334; not balanced as written (CPDFORMERROR)
O2 + Methane + a quinol <=> H2O + Methanol + a_quinone
  30355, rxn49951; Rhea 30355, 30356, 30357, 30358
2 NADPH + 2 O2 + 2 H+ + chlorophyllide a => 3 H2O + 2 NADP + chlorophyllide b
  30359, rxn49952; Rhea 30359, 30360, 30361, 30362
H2O + adenosylcobalamin 5'-phosphate <=> Phosphate + adenosylcob(III)alamin
  30367, rxn49953; Rhea 30367, 30368, 30369, 30370; not balanced as written (MI:-:-2)
O2 + alpha-Carotene + reduced [NADPH--hemoprotein reductase] <=> H2O + H+ + alpha-cryptoxanthin + oxidized [NADPH--hemoprotein reductase]
  30399, rxn49954; Rhea 30399, 30400, 30401, 30402; not balanced as written (CPDFORMERROR)
Reduced plastocyanin + Sulfur-Acceptors + oxidized [2Fe-2S]-[ferredoxin] <=> Oxidized plastocyanin + reduced [2Fe-2S]-[ferredoxin]
  30407, rxn49956; Rhea 30407, 30408, 30409, 30410; not balanced as written (CPDFORMERROR)
(2Z,6Z)-Farnesyl diphosphate => PPi + (+)-alpha-santalene
  30463, rxn49957; Rhea 30463, 30464, 30465, 30466
O2 + L-Isoleucine + reduced [NADPH--hemoprotein reductase] <=> H2O + 2 H+ + 2-(hydroxyamino)-3-methylpentanoate + oxidized [NADPH--hemoprotein reductase]
  30479, rxn49958; Rhea 30479, 30480, 30481, 30482; not balanced as written (CPDFORMERROR)
O2 + 2-(hydroxyamino)-3-methylpentanoate + reduced [NADPH--hemoprotein reductase] <=> H2O + H+ + N,N-dihydroxy-L-isoleucine + oxidized [NADPH--hemoprotein reductase]
  30483, rxn49959; Rhea 30483, 30484, 30485, 30486; not balanced as written (CPDFORMERROR)
O2 + L-Valine + reduced [NADPH--hemoprotein reductase] <=> H2O + 2 H+ + N-hydroxy-L-valine + oxidized [NADPH--hemoprotein reductase]
  30491, rxn49960; Rhea 30491, 30492, 30493, 30494; not balanced as written (CPDFORMERROR)
O2 + N-hydroxy-L-valine + reduced [NADPH--hemoprotein reductase] <=> H2O + H+ + N,N-dihydroxy-L-valine + oxidized [NADPH--hemoprotein reductase]
  30495, rxn49961; Rhea 30495, 30496, 30497, 30498; not balanced as written (CPDFORMERROR)
GTP + Phosphoenolpyruvate + H+ <=> PPi + enolpyruvoyl-2-diphospho-5'-guanosine
  30519, rxn49962; dG'0 -1.2 +/- 0.7 kcal/mol (eQuilibrator); MetaCyc RXN-8077; Rhea 30519, 30520, 30521, 30522
Acetyl-CoA + beta-D-Glucose <=> CoA + 6-Acetyl-D-glucose
  30551, rxn49963; dG'0 0.1 +/- 0.6 kcal/mol (eQuilibrator); Rhea 30551, 30552, 30553, 30554
ProtoporphyrinogenIX + 3 Menaquinone 8 <=> Protoporphyrin + 3 Menaquinol 8
  30575, rxn49964; Rhea 30575, 30576, 30577, 30578
15-cis-Phytoene + 3 Sulfur-Acceptors <=> 6 H+ + Neurosporene + 3 Donor-H2
  30599, rxn49965; Rhea 30599, 30600, 30601, 30602; not balanced as written (CI:6)
15-cis-Phytoene + Sulfur-Acceptors <=> 2 H+ + Phytofluene + Donor-H2
  30603, rxn49966; Rhea 30603, 30604, 30605, 30606; not balanced as written (CI:2)
Phytofluene + Sulfur-Acceptors <=> 2 H+ + zeta-Carotene + Donor-H2
  30607, rxn49967; Rhea 30607, 30608, 30609, 30610; not balanced as written (CI:2)
zeta-Carotene + Sulfur-Acceptors <=> 2 H+ + Neurosporene + Donor-H2
  30611, rxn49968; Rhea 30611, 30612, 30613, 30614; not balanced as written (CI:2)
15-cis-Phytoene + 2 Sulfur-Acceptors <=> 4 H+ + zeta-Carotene + 2 Donor-H2
  30615, rxn49969; Rhea 30615, 30616, 30617, 30618; not balanced as written (CI:4)
zeta-Carotene + 2 Sulfur-Acceptors <=> 4 H+ + Lycopene + 2 Donor-H2
  30619, rxn49970; Rhea 30619, 30620, 30621, 30622; not balanced as written (CI:4)
Neurosporene + Sulfur-Acceptors <=> 2 H+ + Lycopene + Donor-H2
  30623, rxn49971; Rhea 30623, 30624, 30625, 30626; not balanced as written (CI:2)
Dolichyl beta-D-glucosyl phosphate + alpha-D-Man-(1->2)-alpha-D-Man-(1->2)-alpha-D-Man-(1->3)-[alpha-D-Man-(1->2)-alpha-D-Man-(1->3)-[alpha-D-Man-(1->2)-alpha-D-Man-(1->6)]-alpha-D-Man-(1->6)]-beta-D-Man-(1->4)-beta-D-GlcNAc-(1->4)-alpha-D-GlcNAc-diphosphodolichol <=> H+ + Dolichyl phosphate + alpha-D-Glc-(1->3)-alpha-D-Man-(1->2)-alpha-D-Man-(1->2)-alpha-D-Man-(1->3)-[alpha-D-Man-(1->2)-alpha-D-Man-(1->3)-[alpha-D-Man-(1->2)-alpha-D-Man-(1->6)]-alpha-D-Man-(1->6)]-beta-D-Man-(1->4)-beta-D-GlcNAc-(1->4)-alpha-D-GlcNAc-diphosphodolichol
  30635, rxn49972; Rhea 30635, 30636, 30637, 30638; not balanced as written (CPDFORMERROR)
H2O + CELB => D-Glucose + beta-D-Glucose
  30679, rxn49973; dG'0 -2.4 +/- 0.6 kcal/mol (openTECR); Rhea 30679, 30680, 30681, 30682
H2O + UDP-N-acetylglucosamine => UDP + H+ + N-acetyl-D-mannosamine
  30683, rxn49974; Rhea 30683, 30684, 30685, 30686
2 ADP + 2 Phosphate + NH3 + Sulfur-Acceptors <=> H2O + 2 ATP + H+ + Hydroxylamine + Donor-H2
  30723, rxn49975; Rhea 30723, 30724, 30725, 30726; not balanced as written (CI:2)
H2O + H+ + Sphingomyelin <=> Sphingosyl-phosphocholine + a carboxylate
  30911, rxn49976; Rhea 30911, 30912, 30913, 30914
H2O + H+ + Glucocerebroside <=> Carboxylic acid + D-Glucosylsphingosine
  30915, rxn49977; Rhea 30915, 30916, 30917, 30918
Rhodopin + Sulfur-Acceptors <=> 2 H+ + 3,4-Dehydrorhodopin + Donor-H2
  30919, rxn49978; Rhea 30919, 30920, 30921, 30922; not balanced as written (CI:2)
H2O + 2-O-(4-deoxy-beta-L-threo-hex-4-enopyranuronosyl)-alpha-L-rhamnopyranose <=> L-Rhamnose + 5-keto-4-deoxyuronate
  30927, rxn49979; Rhea 30927, 30928, 30929, 30930
9,9'-Di-cis-zeta-carotene + 2 a_quinone <=> 7,9,7',9'-Tetra-cis-lycopene + 2 a quinol
  30955, rxn49980; Rhea 30955, 30956, 30957, 30958
9,9'-Di-cis-zeta-carotene + a_quinone <=> 7,9,9'-tricis-Neurosporene + a quinol
  30959, rxn49981; Rhea 30959, 30960, 30961, 30962
7,9,9'-tricis-Neurosporene + a_quinone <=> 7,9,7',9'-Tetra-cis-lycopene + a quinol
  30963, rxn49982; Rhea 30963, 30964, 30965, 30966
15-cis-Phytoene + 5 Sulfur-Acceptors <=> 10 H+ + 3,4-Dehydrolycopene + 5 Donor-H2
  30975, rxn49983; Rhea 30975, 30976, 30977, 30978; not balanced as written (CI:10)
Lycopene + Sulfur-Acceptors <=> 2 H+ + 3,4-Dehydrolycopene + Donor-H2
  30979, rxn49984; Rhea 30979, 30980, 30981, 30982; not balanced as written (CI:2)
H2O + O(3)-[beta-D-galactosyl-(1->3)-N-acetyl-alpha-D-galactosaminyl]-L-seryl-[protein] <=> beta-D-Galactopyranosyl-(1->3)-N-acetyl-D-galactosamine + L-seryl-[protein]
  30983, rxn49985; Rhea 30983, 30984, 30985, 30986; not balanced as written (CPDFORMERROR)
Squalene 2,3-oxide => (17Z)-protosta-17(20),24-dien-3beta-ol
  30987, rxn49986; Rhea 30987, 30988, 30989, 30990
O2 + beta-amyrin + reduced [NADPH--hemoprotein reductase] <=> H2O + H+ + 24-Hydroxy-beta-amyrin + oxidized [NADPH--hemoprotein reductase]
  30991, rxn49987; Rhea 30991, 30992, 30993, 30994; not balanced as written (CPDFORMERROR)
O2 + Sophoradiol + reduced [NADPH--hemoprotein reductase] <=> H2O + H+ + Soyasapogenol B + oxidized [NADPH--hemoprotein reductase]
  30995, rxn49988; Rhea 30995, 30996, 30997, 30998; not balanced as written (CPDFORMERROR)
Squalene 2,3-oxide => beta-amyrin
  31007, rxn49989; Rhea 31007, 31008, 31009, 31010
4 O2 + 8 H+ + 4,4'-Diapolycopene + 4 Donor-H2 <=> 6 H2O + 4,4'-Diapolycopenedial + 4 Sulfur-Acceptors
  31019, rxn49990; Rhea 31019, 31020, 31021, 31022; not balanced as written (CI:-8)
UDP-glucose + 2-trans-ABA <=> UDP + beta-D-glucopyranosyl trans-(+)-abscisate
  31027, rxn49991; dG'0 2.7 +/- 0.7 kcal/mol (eQuilibrator); Rhea 31027, 31028, 31029, 31030
H2O + N-acetyl-D-muramoyl-L-alanine <=> L-Alanine + N-Acetylmuramate
  31083, rxn49992; dG'0 -2.1 +/- 0.6 kcal/mol (eQuilibrator); Rhea 31083, 31084, 31085, 31086
Isobutyryl-CoA + Sulfur-Acceptors <=> 2 H+ + Methacrylyl-CoA + Donor-H2
  31095, rxn49993; Rhea 31095, 31096, 31097, 31098; not balanced as written (CI:2)
H+ + Propionyl-CoA + oxidized [electron-transfer flavoprotein] <=> Acrylyl-CoA + Reduced electron-transferring flavoprotein
  31287, rxn49994; Rhea 31287, 31288, 31289, 31290; not balanced as written (CPDFORMERROR)
NAD + a reduced flavin <=> NADH + 2 H+ + Oxidized-
  31303, rxn49995; Rhea 31303, 31304, 31305, 31306
Dolichyl beta-D-glucosyl phosphate + alpha-D-Glc-(1->3)-alpha-D-Man-(1->2)-alpha-D-Man-(1->2)-alpha-D-Man-(1->3)-[alpha-D-Man-(1->2)-alpha-D-Man-(1->3)-[alpha-D-Man-(1->2)-alpha-D-Man-(1->6)]-alpha-D-Man-(1->6)]-beta-D-Man-(1->4)-beta-D-GlcNAc-(1->4)-alpha-D-GlcNAc-diphosphodolichol <=> H+ + Dolichyl phosphate + alpha-D-Glc-(1->3)-alpha-D-Glc-(1->3)-alpha-D-Man-(1->2)-alpha-D-Man-(1->2)-alpha-D-Man-(1->3)-[alpha-D-Man-(1->2)-alpha-D-Man-(1->3)-[alpha-D-Man-(1->2)-alpha-D-Man-(1->6)]-alpha-D-Man-(1->6)]-beta-D-Man-(1->4)-beta-D-GlcNAc-(1->4)-alpha-D-GlcNAc-diphosphodolichol
  31307, rxn49996; Rhea 31307, 31308, 31309, 31310; not balanced as written (CPDFORMERROR)
3-Phosphoglycerate + ADPglucose <=> ADP + H+ + 2-O-(alpha-D-Glucopyranosyl)-3-phospho-D-glycerate
  31311, rxn49997; dG'0 -1.7 +/- 0.7 kcal/mol (eQuilibrator); MetaCyc RXN-21298; Rhea 31311, 31312, 31313, 31314
3-Phosphoglycerate + GDP-D-glucose <=> GDP + H+ + 2-O-(alpha-D-Glucopyranosyl)-3-phospho-D-glycerate
  31315, rxn49998; Rhea 31315, 31316, 31317, 31318
H2O + (+)-abscisic acid D-glucopyranosyl ester => H+ + beta-D-Glucose + (-)-ABA
  31347, rxn49999; dG'0 -7.2 +/- 0.6 kcal/mol (eQuilibrator); Rhea 31347, 31348, 31349, 31350
NADP + reduced coenzyme F420-(gamma-L-Glu)(n) <=> NADPH + 2 H+ + oxidized coenzyme F420-(gamma-L-Glu)(n)
  31363, rxn50000; Rhea 31363, 31364, 31365, 31366; not balanced as written (CPDFORMERROR)
S-Adenosyl-L-methionine + a 3-(all-trans-polyprenyl)benzene-1,2-diol <=> S-Adenosyl-homocysteine + H+ + a 2-methoxy-6-(all-trans-polyprenyl)phenol
  31411, rxn50001; Rhea 31411, 31412, 31413, 31414; not balanced as written (CPDFORMERROR)
(2Z,6E)-Farnesyl diphosphate => PPi + (-)-beta-curcumene
  31419, rxn50002; Rhea 31419, 31420, 31421, 31422
(2Z,6E)-Farnesyl diphosphate => PPi + alpha-Cedrene
  31423, rxn50003; Rhea 31423, 31424, 31425, 31426
Farnesyldiphosphate => PPi + (+)-alpha-santalene
  31435, rxn50004; Rhea 31435, 31436, 31437, 31438
2 Phosphatidylglycerol <=> Glycerol + a cardiolipin
  31451, rxn50005; Rhea 31451, 31452, 31453, 31454
UDPglucuronate + Soyasapogenol A <=> UDP + H+ + soyasapogenol A 3-O-beta-D-glucuronate
  31479, rxn50006; dG'0 -0.6 +/- 0.6 kcal/mol (eQuilibrator); Rhea 31479, 31480, 31481, 31482
Soyasapogenol B 3-O-D-glucuronide + UDP-D-galactopyranose <=> UDP + H+ + Soyasaponin III
  31487, rxn50007; dG'0 -1.5 +/- 0.5 kcal/mol (eQuilibrator); Rhea 31487, 31488, 31489, 31490
Glucocerebroside + UDP-D-galactopyranose <=> UDP + H+ + LacCer
  31495, rxn50008; Rhea 31495, 31496, 31497, 31498
Ceramidetrihexoside + UDP-D-galactopyranose <=> UDP + H+ + a neolactoside nLc4Cer(d18:1(4E))
  31499, rxn50009; Rhea 31499, 31500, 31501, 31502
presqualene diphosphate <=> PPi + Dehydrosqualene
  31551, rxn50010; Rhea 31551, 31552, 31553, 31554
NADH + O2 + Uracil + FMNH2 => H2O + NAD + FMN + Ureidoacrylate
  31587, rxn50011; MetaCyc RXN0-6444; Rhea 31587, 31588, 31589, 31590
H2O + (Z)-2-methylureidoacrylate => H+ + Carbamate + (Z)-2-methylaminoacrylate
  31595, rxn50012; MetaCyc RXN-12896; Rhea 31595, 31596, 31597, 31598
NADH + O2 + Thymine + FMNH2 => H2O + NAD + FMN + (Z)-2-methylureidoacrylate
  31599, rxn50013; MetaCyc RXN-12886; Rhea 31599, 31600, 31601, 31602
H2O + beta-D-4-deoxy-Delta(4)-GlcpA-(1->3)-beta-D-GalpNAc6S <=> N-Acetyl-D-galactosamine 6-sulfate + 5-keto-4-deoxyuronate
  31647, rxn50014; dG'0 5.3 +/- 0.7 kcal/mol (eQuilibrator); Rhea 31647, 31648, 31649, 31650
H2O + beta-D-4-deoxy-Delta(4)-GlcpA-(1->3)-beta-D-GalpNAc <=> N-Acetyl-beta-D-galactosamine + 5-keto-4-deoxyuronate
  31651, rxn50015; dG'0 4.9 +/- 0.7 kcal/mol (eQuilibrator); Rhea 31651, 31652, 31653, 31654
H2O + 3-(4-deoxy-beta-D-gluc-4-enuronosyl)-2-O-sulfate-N-acetyl-D-galactosamine <=> N-Acetyl-beta-D-galactosamine + 5-dehydro-4-deoxy-2-O-sulfo-D-glucuronate
  31655, rxn50016; Rhea 31655, 31656, 31657, 31658
H2O + 3-(4-Deoxy-beta-D-gluc-4-enuronosyl)-N-acetyl-D-glucosamine <=> N-Acetyl-beta-D-galactosamine + 5-keto-4-deoxyuronate
  31659, rxn50017; dG'0 4.9 +/- 0.7 kcal/mol (eQuilibrator); Rhea 31659, 31660, 31661, 31662
2 O2 + 4 H+ + Pentalenene + 4 reduced [2Fe-2S]-[ferredoxin] <=> 3 H2O + Pentalen-13-al + 4 oxidized [2Fe-2S]-[ferredoxin]
  31699, rxn50018; Rhea 31699, 31700, 31701, 31702; not balanced as written (CPDFORMERROR)
O2 + 2 H+ + Pentalenene + 2 reduced [2Fe-2S]-[ferredoxin] <=> H2O + Pentalen-13-ol + 2 oxidized [2Fe-2S]-[ferredoxin]
  31703, rxn50019; Rhea 31703, 31704, 31705, 31706; not balanced as written (CPDFORMERROR)
O2 + 2 H+ + Pentalen-13-ol + 2 reduced [2Fe-2S]-[ferredoxin] <=> 2 H2O + Pentalen-13-al + 2 oxidized [2Fe-2S]-[ferredoxin]
  31707, rxn50020; Rhea 31707, 31708, 31709, 31710; not balanced as written (CPDFORMERROR)
2 O2 + beta-amyrin + 2 reduced [NADPH--hemoprotein reductase] <=> 3 H2O + 2 H+ + 11-Oxo-beta-amyrin + 2 oxidized [NADPH--hemoprotein reductase]
  31711, rxn50021; Rhea 31711, 31712, 31713, 31714; not balanced as written (CPDFORMERROR)
O2 + beta-amyrin + reduced [NADPH--hemoprotein reductase] <=> H2O + H+ + 11alpha-Hydroxy-beta-amyrin + oxidized [NADPH--hemoprotein reductase]
  31715, rxn50022; Rhea 31715, 31716, 31717, 31718; not balanced as written (CPDFORMERROR)
O2 + 11alpha-Hydroxy-beta-amyrin + reduced [NADPH--hemoprotein reductase] <=> 2 H2O + H+ + 11-Oxo-beta-amyrin + oxidized [NADPH--hemoprotein reductase]
  31719, rxn50023; Rhea 31719, 31720, 31721, 31722; not balanced as written (CPDFORMERROR)
O2 + Liquiritigenin + reduced [NADPH--hemoprotein reductase] <=> H2O + H+ + 2,7,4'-Trihydroxyisoflavanone + oxidized [NADPH--hemoprotein reductase]
  31723, rxn50024; Rhea 31723, 31724, 31725, 31726; not balanced as written (CPDFORMERROR)
O2 + FMNH2 + 3-hydroxy-9,10-secoandrosta-1,3,5(10)-triene-9,17-dione => H2O + FMN + 3,4-Dihydroxy-9,10-secoandrosta-1,3,5(10)-triene-9,17-dione
  31731, rxn50025; Rhea 31731, 31732, 31733, 31734
NAD + 3-oxocholan-24-oyl-CoA <=> NADH + H+ + 3-oxochol-4-en-24-oyl-CoA
  31735, rxn50026; Rhea 31735, 31736, 31737, 31738
S-Adenosyl-L-methionine + a 4'-hydroxyisoflavone <=> S-Adenosyl-homocysteine + H+ + a 4'-methoxyisoflavone
  31739, rxn50027; Rhea 31739, 31740, 31741, 31742
S-Adenosyl-L-methionine + 4prime-Hydroxyflavanones <=> S-Adenosyl-homocysteine + H+ + a 4'-methoxyflavanone
  31743, rxn50028; Rhea 31743, 31744, 31745, 31746
H2O + NADP + 3-oxo-5,6-dehydrosuberyl-CoA semialdehyde => NADPH + 2 H+ + 3-oxo-5,6-didehydrosuberyl-CoA
  31747, rxn50029; dG'0 -10.1 +/- 0.4 kcal/mol (eQuilibrator); Rhea 31747, 31748, 31749, 31750
H2O + chlorophyllide a + 2 oxidized [2Fe-2S]-[ferredoxin] <=> 2 H+ + 7(1)-hydroxychlorophyllide a + 2 reduced [2Fe-2S]-[ferredoxin]
  31751, rxn50030; Rhea 31751, 31752, 31753, 31754; not balanced as written (CPDFORMERROR)
3-oxo-5,6-dehydrosuberyl-CoA semialdehyde => H2O + 2-Oxepin-2(3H)-ylideneacetyl-CoA
  31755, rxn50031; Rhea 31755, 31756, 31757, 31758
L-Methionine + a 2-oxocarboxylate <=> 4-methylthio 2-oxobutyrate + L-Amino acid
  31763, rxn50032; Rhea 31763, 31764, 31765, 31766
H2O + Retinyl ester <=> Carboxylic acid + 13-cis-Retinol
  31779, rxn50033; Rhea 31779, 31780, 31781, 31782
O2 + indol + reduced [NADPH--hemoprotein reductase] <=> H2O + H+ + Indolin-2-one + oxidized [NADPH--hemoprotein reductase]
  31899, rxn50034; Rhea 31899, 31900, 31901, 31902; not balanced as written (CPDFORMERROR)
O2 + Indolin-2-one + reduced [NADPH--hemoprotein reductase] <=> H2O + H+ + Dioxindole + oxidized [NADPH--hemoprotein reductase]
  31919, rxn50035; Rhea 31919, 31920, 31921, 31922; not balanced as written (CPDFORMERROR)
O2 + Dioxindole + reduced [NADPH--hemoprotein reductase] <=> H2O + H+ + HBOA + oxidized [NADPH--hemoprotein reductase]
  31927, rxn50036; Rhea 31927, 31928, 31929, 31930; not balanced as written (CPDFORMERROR)
O2 + HBOA + reduced [NADPH--hemoprotein reductase] <=> H2O + H+ + DIBOA + oxidized [NADPH--hemoprotein reductase]
  31939, rxn50037; Rhea 31939, 31940, 31941, 31942; not balanced as written (CPDFORMERROR)
O2 + 2 H+ + Cholestenone + 2 reduced [2Fe-2S]-[ferredoxin] <=> H2O + 3-oxocholest-4-en-26-ol + 2 oxidized [2Fe-2S]-[ferredoxin]
  31943, rxn50038; Rhea 31943, 31944, 31945, 31946; not balanced as written (CPDFORMERROR)
O2 + ent-Isokaurene + reduced [NADPH--hemoprotein reductase] <=> H2O + H+ + 2alpha-hydroxy-ent-isokaurene + oxidized [NADPH--hemoprotein reductase]
  31947, rxn50039; Rhea 31947, 31948, 31949, 31950; not balanced as written (CPDFORMERROR)
3 O2 + 9beta-Pimara-7,15-diene + 3 reduced [NADPH--hemoprotein reductase] <=> 4 H2O + 4 H+ + 9beta-Pimara-7,15-dien-19-oate + 3 oxidized [NADPH--hemoprotein reductase]
  31951, rxn50040; Rhea 31951, 31952, 31953, 31954; not balanced as written (CPDFORMERROR)
O2 + 9beta-Pimara-7,15-diene + reduced [NADPH--hemoprotein reductase] <=> H2O + H+ + 9beta-Pimara-7,15-dien-19-ol + oxidized [NADPH--hemoprotein reductase]
  31955, rxn50041; Rhea 31955, 31956, 31957, 31958; not balanced as written (CPDFORMERROR)
O2 + 9beta-Pimara-7,15-dien-19-ol + reduced [NADPH--hemoprotein reductase] <=> 2 H2O + H+ + 9beta-Pimara-7,15-dien-19-al + oxidized [NADPH--hemoprotein reductase]
  31959, rxn50042; Rhea 31959, 31960, 31961, 31962; not balanced as written (CPDFORMERROR)
O2 + 9beta-Pimara-7,15-dien-19-al + reduced [NADPH--hemoprotein reductase] <=> H2O + 2 H+ + 9beta-Pimara-7,15-dien-19-oate + oxidized [NADPH--hemoprotein reductase]
  31963, rxn50043; Rhea 31963, 31964, 31965, 31966; not balanced as written (CPDFORMERROR)
O2 + ent-Cassa-12,15-diene + reduced [NADPH--hemoprotein reductase] <=> H2O + H+ + ent-11beta-Hydroxycassa-12,15-diene + oxidized [NADPH--hemoprotein reductase]
  31967, rxn50044; Rhea 31967, 31968, 31969, 31970; not balanced as written (CPDFORMERROR)
O2 + Abietol + reduced [NADPH--hemoprotein reductase] <=> H2O + H+ + Abieta-7,13-dien-18,18-diol + oxidized [NADPH--hemoprotein reductase]
  31983, rxn50045; Rhea 31983, 31984, 31985, 31986; not balanced as written (CPDFORMERROR)
syn-Copalyl diphosphate => PPi + (+)-isopimara-8,15-diene
  32007, rxn50046; Rhea 32007, 32008, 32009, 32010
H2O + 3-Hydroxy-5,9,17-trioxo-4,5:9,10-disecoandrosta-1(10),2-dien-4-oate => H+ + 2-Hydroxy-cis-hex-2,4-dienoate + 3-[(3aS,4S,7aS)-7a-Methyl-1,5-dioxo-octahydro-1H-inden-4-yl]propanoate
  32035, rxn50047; dG'0 -12.6 +/- 0.6 kcal/mol (eQuilibrator); Rhea 32035, 32036, 32037, 32038
geranylgeranyl diphosphate => H+ + (13E)-labda-7,13-dien-15-yl diphosphate
  32071, rxn50048; Rhea 32071, 32072, 32073, 32074
H2O + geranylgeranyl diphosphate => PPi + H+ + (13E)-Labda-7,13-dien-15-ol
  32075, rxn50049; Rhea 32075, 32076, 32077, 32078
Phosphoenolpyruvate + [4)-beta-D-GlcA-(1->4)-2-O-Ac-beta-D-GlcA-(1->4)-beta-D-Glc-(1->4)-[3-O-(CH3CH(OH)CH2C(O))-(R)-4,6-CH3(COO(-))C-beta-D-Gal-(1->3)-beta-D-Glc-(1->4)-beta-D-Glc-(1->4)-beta-D-Glc-(1->6)]-2-O-Ac-alpha-DGlc-(1->](n) <=> Phosphate + [4)-beta-D-GlcA-(1->4)-2-O-Ac-beta-D-GlcA-(1->4)-beta-D-Glc-(1->4)-[3-O-(CH3CH(OH)CH2C(O))-(R)-4,6-CH3(COO(-))C-beta-D-Gal-(1->3)-(S)-4,6-CH3(COO(-))C-beta-D-Glc-(1->4)-beta-D-Glc-(1->4)-beta-D-Glc-(1->6)]-2-O-Ac-alpha-DGlc-(1->](n)
  32087, rxn50050; Rhea 32087, 32088, 32089, 32090; not balanced as written (CPDFORMERROR)
S-Adenosyl-L-methionine + TRIBOA beta-D-glucoside <=> S-Adenosyl-homocysteine + H+ + (2R)-2-beta-D-Glucopyranosyloxy-4-hydroxy-7-methoxy-(2H)-1,4-benzoxazin-3(4H)-one
  32099, rxn50051; Rhea 32099, 32100, 32101, 32102
O2 + 2-Oxoglutarate + DIBOA beta-D-glucoside => CO2 + Succinate + TRIBOA beta-D-glucoside
  32115, rxn50052; Rhea 32115, 32116, 32117, 32118
CoA + 2-Oxobutyrate + 2 oxidized [2Fe-2S]-[ferredoxin] <=> CO2 + H+ + Propionyl-CoA + 2 reduced [2Fe-2S]-[ferredoxin]
  32135, rxn50053; Rhea 32135, 32136, 32137, 32138; not balanced as written (CPDFORMERROR)
H2O + sepiapterin => H+ + Acetaldehyde + 6-Carboxy-5,6,7,8-tetrahydropterin
  32147, rxn50054; Rhea 32147, 32148, 32149, 32150
S-Adenosyl-L-methionine + 7-aminomethyl-7-carbaguanosine(34) in tRNA <=> L-Methionine + H+ + Adenine + epoxyqueuosine(34) in tRNA
  32155, rxn50055; Rhea 32155, 32156, 32157, 32158; not balanced as written (CPDFORMERROR)
Donor-H2 + epoxyqueuosine(34) in tRNA <=> H2O + Sulfur-Acceptors + queuosine(34) in tRNA
  32159, rxn50056; Rhea 32159, 32160, 32161, 32162; not balanced as written (CPDFORMERROR)
Lc4Cer + GDP-beta-L-fucose <=> GDP + H+ + Fuc-alpha1->2Gal-beta1->3GlcNAc-beta1->3Gal-beta1->4Glc-beta1-1'Cer
  32175, rxn50057; Rhea 32175, 32176, 32177, 32178
H2O + L-Glutamate + 2 oxidized [2Fe-2S]-[ferredoxin] <=> NH3 + 2-Oxoglutarate + 2 H+ + 2 reduced [2Fe-2S]-[ferredoxin]
  32191, rxn50058; Rhea 32191, 32192, 32193, 32194; not balanced as written (CPDFORMERROR)
O2 + 2 H+ + Androsta-1,4-diene-3,17-dione + 2 reduced [2Fe-2S]-[ferredoxin] <=> H2O + 9alpha-Hydroxyandrosta-1,4-diene-3,17-dione + 2 oxidized [2Fe-2S]-[ferredoxin]
  32199, rxn50059; Rhea 32199, 32200, 32201, 32202; not balanced as written (CPDFORMERROR)
O2 + 3-Hydroxyanthranilate => H2O + H+ + Quinolinate
  32283, rxn50060; Rhea 32283, 32284, 32285, 32286
3 S-Adenosyl-L-methionine + Phosphoethanolamine <=> 3 S-Adenosyl-homocysteine + 3 H+ + Phosphocholine
  32291, rxn50061; Rhea 32291, 32292, 32293, 32294
2 O2 + L-Tyrosine + 2 reduced [NADPH--hemoprotein reductase] <=> 3 H2O + CO2 + 2 H+ + (E)-4-Hydroxyphenylacetaldehyde-oxime + 2 oxidized [NADPH--hemoprotein reductase]
  32311, rxn50062; Rhea 32311, 32312, 32313, 32314; not balanced as written (CPDFORMERROR)
3 O2 + ent-Kaurene + 3 reduced [NADPH--hemoprotein reductase] <=> 4 H2O + 4 H+ + Kaurenic acid + 3 oxidized [NADPH--hemoprotein reductase]
  32323, rxn50063; Rhea 32323, 32324, 32325, 32326; not balanced as written (CPDFORMERROR)
NAD + Fenchyl alcohol <=> NADH + H+ + (1S,4R)-fenchone
  32331, rxn50064; dG'0 2.2 +/- 0.4 kcal/mol (eQuilibrator); Rhea 32331, 32332, 32333, 32334
NADP + Fenchyl alcohol <=> NADPH + H+ + (1S,4R)-fenchone
  32335, rxn50065; dG'0 2.2 +/- 0.4 kcal/mol (eQuilibrator); Rhea 32335, 32336, 32337, 32338
NADP + (+)-thujan-3-ol <=> NADPH + H+ + (+)-thujan-3-one
  32339, rxn50066; dG'0 2.2 +/- 0.4 kcal/mol (eQuilibrator); Rhea 32339, 32340, 32341, 32342
NAD + (+)-thujan-3-ol <=> NADH + H+ + (+)-thujan-3-one
  32343, rxn50067; dG'0 2.2 +/- 0.4 kcal/mol (eQuilibrator); Rhea 32343, 32344, 32345, 32346
2 UDP-glucose + delphinidin 3-O-(6''-O-malonyl)-beta-glucoside => 2 UDP + 2 H+ + ternatin C5
  32355, rxn50068; Rhea 32355, 32356, 32357, 32358
L-Galactono-1,4-lactone + 4 Fe(III)-[cytochrome c] <=> 5 H+ + L-dehydroascorbate + 4 Fe(II)-[cytochrome c]
  32367, rxn50069; Rhea 32367, 32368, 32369, 32370; not balanced as written (CPDFORMERROR)